Reaction: Lysophosphatidic acid(plasmodium,C16:0) + (5Z,8Z,11Z,14Z)-eicosatetraenoyl-CoA = Phosphatidic acid(plasmodium,C16:0,C20:4) + CoA
Not balanced or not checked.

The same reaction in each source database:
- BiGG: Coenzyme A + Phosphatidic acid(plasmodium,C16:0,C20:4) = C20:4-CoA + Lysophosphatidic acid(plasmodium,C16:0)

Names: 1-acylglycerol-3-phosphateO-acyltransferase 1(C16:0,C20:4)

Source identifiers: BiGG AGPAT1_16_0_20_5
MetaNetX MNXR154440
